Organism: Campylobacter jejuni subsp. jejuni serotype O:23/36 (strain 81-176)

Sub-pathway: pyridoxine 5'-phosphate from D-erythrose 4-phosphate
Step 3 of 5: Phosphoserine aminotransferase, gene serC (CJJ81176_0348), UniProt A1VY45, EC 2.6.1.52
  O-phospho-L-serine + 2-oxoglutarate = 3-phosphooxypyruvate + L-glutamate [RHEA:14329]
  4-(phosphooxy)-L-threonine + 2-oxoglutarate = (R)-3-hydroxy-2-oxo-4-phosphooxybutanoate + L-glutamate [RHEA:16573]
  Cofactors: pyridoxal 5'-phosphate
  Location: Cytoplasm
  Function: Catalyzes the reversible conversion of 3-phosphohydroxypyruvate to phosphoserine and of 3-hydroxy-2-oxo-4-phosphonooxybutanoate to phosphohydroxythreonine.
  Evidence for the pathway: by sequence model
Step 4 of 5: 4-hydroxythreonine-4-phosphate dehydrogenase, gene pdxA (CJJ81176_1253), UniProt A1W0M2, EC 1.1.1.262
  4-(phosphooxy)-L-threonine + NAD(+) = 3-amino-2-oxopropyl phosphate + CO2 + NADH [RHEA:32275]
  Cofactors: Zn(2+), Mg(2+), Co(2+)
  Location: Cytoplasm
  Evidence for the pathway: by sequence model
Step 5 of 5: Pyridoxine 5'-phosphate synthase, gene pdxJ (CJJ81176_1252), UniProt A1W0M1, EC 2.6.99.2
  3-amino-2-oxopropyl phosphate + 1-deoxy-D-xylulose 5-phosphate = pyridoxine 5'-phosphate + phosphate + 2 H2O + H(+) [RHEA:15265]
  Location: Cytoplasm
  Evidence for the pathway: by sequence model

Pathway: pyridoxine 5'-phosphate biosynthesis (cofactor biosynthesis) in Campylobacter jejuni subsp. jejuni serotype O:23/36 (strain 81-176).
